Prodigiosin Biosynthesis (PW123964)

Organism: Pseudoalteromonas rubra
Category: Metabolic

Compounds and other labels in the diagram:
[ACP]; [Acyl-carrier protein]; a 2-oxo carboxylate; Amino acid; electron-transfer flavoprotein; FAD; L-Proline; L-Serine; Malonyl-CoA; Methanol; NADP; NADPH; Peptide; Protein; Pyruvate; Reduced electron-transfer flavoprotein; S-Adenosylhomocysteine; S-Adenosylmethionine